Probable Xaa-Pro aminopeptidase PEPP (gene PEPP, UniProt C5JQ04, HMDBP14084); also called Aminoacylproline aminopeptidase, Prolidase

Organism: Blastomyces gilchristii SLH14081
EC: 3.4.11.9
Specific function: Catalyzes the removal of a penultimate prolyl residue from the N-termini of peptides.
Domains: AMP_N (PF05195), Peptidase_M24 (PF00557)

Associated metabolites:
Prolyl; Tripeptide

Gene Ontology:
Molecular function: manganese ion binding; metalloaminopeptidase activity

References:
PMID 26439490